benazepril
Homo sapiens, Comparative Toxicogenomics Database, MeSH C044946

Benazepril results in decreased expression of protein:
- MMP9, TLR4, TNF (PMID 20981132)
- AGT, TGFB1 (PMID 18390891)
- AMBP (PMID 16303729)

Benazepril results in decreased activity of protein:
- ACE (PMID 8359184)

Benazepril results in decreased expression of protein modified form:
- AGT (PMID 12676074)

Benazepril results in increased expression of protein:
- REN (PMID 1316404)

Interactions in context:
- ACE gene polymorphism affects the susceptibility to benazepril (PMID 11007831, 12652327, 12848919)
- ACE2 gene SNP affects the susceptibility to benazepril (PMID 20559404)
- ACE2 gene SNP results in increased susceptibility to benazepril (PMID 27121444)
- [AGT gene polymorphism co-treated with ACE2 gene polymorphism] affects the susceptibility to benazepril (PMID 21449848)
- ADRB2 protein polymorphism affects the susceptibility to benazepril (PMID 15554460)
- [AGT gene polymorphism co-treated with AGTR1 gene polymorphism] affects the susceptibility to benazepril (PMID 21449848)
- AGT gene SNP affects the susceptibility to benazepril (PMID 17261659)
- [benazepril co-treated with Valsartan] results in decreased expression of AGT protein modified form (PMID 12676074)
- Valsartan inhibits the reaction [benazepril results in decreased expression of AGT protein] (PMID 18390891)
- benazepril promotes the reaction [Losartan results in decreased expression of AMBP protein] (PMID 16303729)
- Losartan promotes the reaction [benazepril results in decreased expression of AMBP protein] (PMID 16303729)
- Fluvastatin promotes the reaction [[Valsartan co-treated with benazepril] results in decreased expression of APOB protein] (PMID 20671225)
- [Valsartan co-treated with benazepril] results in decreased expression of APOB protein (PMID 20671225)
- CYP11B2 gene polymorphism affects the susceptibility to benazepril (PMID 16765146)
- MTHFR gene polymorphism affects the susceptibility to benazepril (PMID 16081343)
- MTHFR gene SNP affects the susceptibility to benazepril (PMID 20445573)
- MTR gene SNP affects the susceptibility to benazepril (PMID 20445573)
- MTR protein polymorphism affects the susceptibility to benazepril (PMID 15148588)
- benazepril inhibits the reaction [Chenodeoxycholic Acid results in increased activity of NR1H4 protein] (PMID 25257666)
- PRCP gene SNP affects the susceptibility to benazepril (PMID 20079160)
- [benazepril co-treated with Valsartan] results in increased activity of REN protein (PMID 10836730)
- benazepril inhibits the reaction [SLC15A1 protein results in increased uptake of glycylsarcosine] (PMID 18713951)
- benazepril inhibits the reaction [SLC15A2 protein results in increased uptake of glycylsarcosine] (PMID 18713951)
- [benazepril co-treated with Valsartan] results in increased expression of SOD1 protein (PMID 20445533)
- [benazepril co-treated with Valsartan] results in decreased expression of TGFB1 protein (PMID 18390891)

Effects on cell and tissue processes:
- benazepril results in increased positive regulation of cell death, in HEK293 Cells (PMID 25257666)
- benazepril results in decreased regulation of blood pressure, in Cardiovascular System (PMID 11510750, 1316404, 2407670)
- [ACE2 gene SNP results in increased susceptibility to benazepril] which affects regulation of systemic arterial blood pressure, in Cardiovascular System (PMID 27121444)
- benazepril results in decreased vasoconstriction, in Cardiovascular System (PMID 1316404)
